MNXR180239: TR_met1042_c_g

Reaction: Phosphatidylinositol-4,5-bisphosphate (MNXM732420) [side 1] = Phosphatidylinositol-4,5-bisphosphate (MNXM732420) [side 2]
Mass and charge balanced. Transport between compartments.
Compounds:
- Phosphatidylinositol-4,5-bisphosphate (MNXM732420; seedM:cpd12582), C11H14O19P3*2, charge -5, SMILES [*]C(=O)OC[C@H](COP(=O)([O-])O[C@@H]1[C@H](O)[C@H](O)[C@@H](OP(=O)([O-])[O-])[C@H](OP(=O)([O-])[O-])[C@H]1O)OC([*])=O

The same reaction in each source database:
- ModelSEED rxn32948 (TR_met1042_c_g): Phosphatidylinositol-4,5-bisphosphate [inside] = Phosphatidylinositol-4,5-bisphosphate [outside]
